MNXR164394: zealexin A1 synthase

Reaction: (S)-beta-macrocarpene + 3 a reduced flavin + 3 O2 = 3 an oxidized flavin + zealexin A1 + 4 H2O
Not balanced or not checked.
EC numbers: 1.14.14.160 (zealexin A1 synthase)

The same reaction in each source database:
- MetaCyc RXN-19639: (S)-beta-macrocarpene + 3 a reduced [NADPH-hemoprotein reductase] + 3 dioxygen => zealexin A1 + 3 an oxidized [NADPH-hemoprotein reductase] + 4 H2O + H+
